Organism: Homo sapiens
Category: Physiological

Proteins:
Complement C3 (C3, P01024); Complement C4-B (C4B, P0C0L5); Complement C4-A (C4A, P0C0L4); Complement C1s subcomponent precursor (C1S, P09871); Complement C1r subcomponent (C1R, P00736); Complement C1q subcomponent subunit A (C1QA, P02745); Complement C1q subcomponent subunit B (C1QB, P02746); Complement C1q subcomponent subunit C (C1QC, P02747); Plasma protease C1 inhibitor (SERPING1, P05155); Complement component C9 (C9, P02748); Complement C5b (C5, P01031); Complement component C6 (C6, P13671); Complement component C7 (C7, P10643); Complement component C8 alpha chain (C8A, P07357); Complement factor D (CFD, P00746); Complement factor B (CFB, P00751); Complement C2 (C2, P06681); Mannan-binding lectin serine protease 1 (MASP1, P48740); Mannan-binding lectin serine protease 2 (MASP2, O00187); Mannose-binding protein C (MBL2, P11226)

Compounds and other labels in the diagram:
Carbohydrate; Water

References:
PMID 24672678

Pathway: Test_21031979 (PW766998)